MNXR196836: reaction in the MetaNetX namespace

Reaction: diphosphate + CO2 + 2-demethylmenaquinol-6 = H(+) + 1,4-dihydroxy-6-naphthoate + all-trans-hexaprenyl diphosphate
Mass and charge balanced.

The same reaction in each source database:
- ModelSEED rxn44169: all-trans-Hexaprenyl diphosphate + 1,4-Dihydroxy-6-naphthoate = CO2 + PPi + DMKH2-6
